SPRR2G: pathway-derived functional interactions
Reactome functional interaction network. Organism: Homo sapiens.

SPRR2G is acted on by [catalysis] CASP14.
SPRR2G is functionally linked, without direction, to [same complex, shared input] CDSN, CSTA, EVPL, IVL, LCE1A, LCE3D, LORICRIN, PI3, PPL, RPTN, TCHH, TGM1.